ciglitazone
Mus musculus, Comparative Toxicogenomics Database, MeSH C039671

Ciglitazone results in increased expression of mRNA:
- Agpat2, Dgat1, Fabp4, Mogat1 (PMID 16847310)
- Jun, Star (PMID 19698295)
- Gys2 (PMID 17437057)
- Ppargc1a (PMID 16513826)

Ciglitazone results in decreased expression of:
- Ccnd1, Cdkn1a, Fos (PMID 12787395)

Ciglitazone results in increased expression of protein:
- Jun, Pparg (PMID 19698295)
- Gys2 (PMID 17437057)

Ciglitazone results in decreased expression of mRNA:
- Ppara, Ucp2, Ucp3 (PMID 11056218)

Ciglitazone results in increased phosphorylation of protein:
- Mapk1, Mapk3 (PMID 12083801)

Ciglitazone results in increased activity of protein:
- Pparg (PMID 11683414)
- Raf1 (PMID 12083801)

Ciglitazone results in decreased secretion of protein:
- Ifng (PMID 16844232)

Ciglitazone affects the localization of protein:
- Nr3c1 (PMID 15684043)

Interactions in context:
- ciglitazone inhibits the reaction [Thioglycolates results in increased secretion of CCL5 protein] (PMID 12624547)
- bisphenol A diglycidyl ether inhibits the reaction [ciglitazone results in decreased secretion of IFNG protein] (PMID 16844232)
- ciglitazone inhibits the reaction [IFNG protein results in increased expression of IRF1 mRNA] (PMID 12847270)
- ciglitazone inhibits the reaction [IFNG protein results in increased expression of NOS2 mRNA] (PMID 12847270)
- ciglitazone inhibits the reaction [[IFNG protein results in increased expression of NOS2 protein] which results in increased chemical synthesis of Nitric Oxide] (PMID 12847270)
- T 0070907 inhibits the reaction [ciglitazone results in decreased secretion of IFNG protein] (PMID 16844232)
- ciglitazone inhibits the reaction [Thioglycolates results in increased secretion of IL1B protein] (PMID 12624547)
- ciglitazone inhibits the reaction [Lipopolysaccharides results in increased expression of IL6 mRNA] (PMID 15684043)
- ciglitazone inhibits the reaction [Lipopolysaccharides results in increased secretion of IL6 protein] (PMID 15684043)
- Mifepristone inhibits the reaction [ciglitazone inhibits the reaction [Lipopolysaccharides results in increased expression of IL6 mRNA]] (PMID 15684043)
- [Bucladesine co-treated with ciglitazone] results in increased expression of and results in increased phosphorylation of JUN protein (PMID 19698295)
- Bucladesine promotes the reaction [ciglitazone results in increased expression of JUN mRNA] (PMID 19698295)
- [ciglitazone co-treated with Bucladesine] promotes the reaction [JUN protein results in increased expression of STAR mRNA] (PMID 19698295)
- ciglitazone promotes the reaction [Bucladesine results in increased expression of JUN mRNA] (PMID 19698295)
- bisphenol A diglycidyl ether inhibits the reaction [ciglitazone inhibits the reaction [LIF protein results in increased expression of STAT3 protein]] (PMID 19922793)
- bisphenol A diglycidyl ether inhibits the reaction [ciglitazone inhibits the reaction [LIF protein results in increased phosphorylation of STAT3 protein]] (PMID 19922793)
- ciglitazone inhibits the reaction [LIF protein results in increased expression of STAT3 protein] (PMID 19922793)
- ciglitazone inhibits the reaction [LIF protein results in increased phosphorylation of STAT3 protein] (PMID 19922793)
- T 0070907 inhibits the reaction [ciglitazone inhibits the reaction [LIF protein results in increased expression of STAT3 protein]] (PMID 19922793)
- T 0070907 inhibits the reaction [ciglitazone inhibits the reaction [LIF protein results in increased phosphorylation of STAT3 protein]] (PMID 19922793)
- 2-(2-amino-3-methoxyphenyl)-4H-1-benzopyran-4-one inhibits the reaction [ciglitazone results in increased phosphorylation of MAPK1 protein] (PMID 12083801)
- Glutathione inhibits the reaction [ciglitazone results in increased phosphorylation of MAPK1 protein] (PMID 12083801)
- manganese(III)-tetrakis(4-benzoic acid)porphyrin inhibits the reaction [ciglitazone results in increased phosphorylation of MAPK1 protein] (PMID 12083801)
- 2-(2-amino-3-methoxyphenyl)-4H-1-benzopyran-4-one inhibits the reaction [ciglitazone results in increased phosphorylation of MAPK3 protein] (PMID 12083801)
- Glutathione inhibits the reaction [ciglitazone results in increased phosphorylation of MAPK3 protein] (PMID 12083801)
- manganese(III)-tetrakis(4-benzoic acid)porphyrin inhibits the reaction [ciglitazone results in increased phosphorylation of MAPK3 protein] (PMID 12083801)
- NCOA1 affects the susceptibility to ciglitazone (PMID 21080969)
- ciglitazone inhibits the reaction [Lipopolysaccharides results in increased expression of NOS2 mRNA] (PMID 12031542)
- ciglitazone inhibits the reaction [Lipopolysaccharides results in increased expression of NOS2 protein] (PMID 12031542)
- ciglitazone binds to and results in increased activity of PPARG protein (PMID 12847270, 15187150)
- [ciglitazone co-treated with Bucladesine] affects the expression of PPARG mRNA (PMID 19698295)
- [ciglitazone co-treated with Bucladesine] results in increased expression of PPARG protein (PMID 19698295)
- ciglitazone inhibits the reaction [PPARG protein affects the reaction [Lipopolysaccharides results in increased abundance of Nitric Oxide]] (PMID 12847270)
- ciglitazone inhibits the reaction [PPARG protein results in increased susceptibility to Methamphetamine] (PMID 17019405)
- PPARG protein promotes the reaction [ciglitazone results in increased expression of PPARGC1A mRNA] (PMID 16513826)
- ciglitazone inhibits the reaction [Lipopolysaccharides results in increased expression of PTGS2 mRNA] (PMID 12031542)
- ciglitazone inhibits the reaction [Lipopolysaccharides results in increased expression of PTGS2 protein] (PMID 12031542)
- [Bucladesine co-treated with ciglitazone] results in increased expression of STAR mRNA (PMID 19698295)
- [Bucladesine co-treated with ciglitazone] results in increased phosphorylation of STAR protein (PMID 19698295)
- Bucladesine promotes the reaction [ciglitazone results in increased expression of STAR mRNA] (PMID 19698295)
- Bucladesine promotes the reaction [ciglitazone results in increased expression of STAR protein] (PMID 19698295)
- ciglitazone promotes the reaction [Bucladesine results in increased expression of STAR mRNA] (PMID 19698295)
- ciglitazone promotes the reaction [Bucladesine results in increased expression of STAR protein] (PMID 19698295)

Effects on cell and tissue processes:
- 2-(2-amino-3-methoxyphenyl)-4H-1-benzopyran-4-one inhibits the reaction [ciglitazone results in decreased cell population proliferation], in Mesangial Cells (PMID 12787395)
- ciglitazone results in decreased cell population proliferation, in Mesangial Cells (PMID 12787395)
- ciglitazone promotes the reaction [INS protein results in increased establishment of protein localization to plasma membrane], in 3T3-L1 Cells (PMID 30591588)
- ciglitazone promotes the reaction [[INS protein results in increased establishment of protein localization to plasma membrane] which affects the localization of SLC2A4 protein], in 3T3-L1 Cells (PMID 30591588)
